acinetobactin biosynthesis

Organisms with evidence: Vibrio cholerae, Acinetobacter baumannii, Vibrio anguillarum serovar O1, Vibrio anguillarum serovar O2, Bacillus subtilis, Pseudomonas entomophila L48, Pseudomonas syringae pv. syringae
Source: MetaCyc
The source copy stores no step order; order and directions below are inferred from shared metabolites.

Identifier: PWY-7984
Pathway class: Siderophore and Metallophore Biosynthesis
Expected taxonomic range: Bacteria

Steps:
1. ATP + 2,3-dihydroxybenzoate + H+ => (2,3-dihydroxybenzoyl)adenylate + diphosphate (EC 2.7.7.58; DHBAMPLIG-RXN)
   enzyme: (2,3-dihydroxybenzoyl)adenylate synthase [Vibrio cholerae], encoded by vibE (VC_0772)
2. (2,3-dihydroxybenzoyl)adenylate + an aryl-carrier protein => a 2,3-dihydroxybenzoyl-[aryl-carrier protein] + AMP + H+ (RXN-19446)
   enzyme: 2,3-dihydroxybenzoate-[aryl-carrier protein] ligase [Acinetobacter baumannii], encoded by basE (A0A0D5YGP3)
   enzyme: 2,3-dihydroxybenzoate-[aryl-carrier protein] ligase [Vibrio anguillarum serovar O1], encoded by angE (Q6W4P8)
   enzyme: 2,3-dihydroxybenzoate-[aryl-carrier protein] ligase [Vibrio anguillarum serovar O2], encoded by vabE (Q5DK17)
   follows step 5
3. L-threonine + ATP + H+ => (L-threonyl)adenylate + diphosphate (RXN-9377)
   enzyme: holo-[DhbF non-ribosomal peptide synthase] [Bacillus subtilis], encoded by dhbF
   enzyme: holo-[DhbF non-ribosomal peptide synthase] [Pseudomonas entomophila], encoded by pmsD (PSEEN2503)
   enzyme: holo-[DhbF non-ribosomal peptide synthase] [Acinetobacter baumannii], encoded by basA (A0A0D5YF58)
   enzyme: holo-[DhbF non-ribosomal peptide synthase] [Pseudomonas syringae], encoded by syrB1 (Q52400)
4. (L-threonyl)adenylate + a holo-[L-threonyl-carrier protein] => an L-threonyl-[L-threonyl-carrier protein] + AMP + H+ (RXN-19454)
   enzyme: L-threonine--[L-threonine-carrier protein] ligase [Acinetobacter baumannii], encoded by basA (A0A0D5YF58)
   enzyme: L-threonine--[L-threonine-carrier protein] ligase [Pseudomonas syringae], encoded by syrB1 (Q52400)
5. a 2,3-dihydroxybenzoyl-[aryl-carrier protein] + an L-threonyl-[L-threonyl-carrier protein] => a 2,3-dihydroxybenzoyl-L-threonyl-[L-threonyl-carrier protein] + an aryl-carrier protein + H+ (EC 2.3.1.-; RXN-19487)
   enzyme: 2,3-dihydroxybenzoyl-[aryl-carrier protein]:L-threonyl-[peptidyl-carrier protein] 2,3-dihydroxybenzoyltransferase [Acinetobacter baumannii], encoded by basD (A0A0D5YF67)
   follows step 2
6. a 2,3-dihydroxybenzoyl-L-threonyl-[L-threonyl-carrier protein] => a 2,3-dihydroxybenzoylmethyloxazolinyl-[L-threonyl-carrier protein] + H2O (EC 3.3.2.-; RXN-19488)
   enzyme: 2,3-dihydroxybenzoyl-L-threonine cyclase [Acinetobacter baumannii], encoded by basD (A0A0D5YF67)
7. histamine + oxygen + NADPH => N-hydroxyhistamine + NADP+ + H2O (EC 1.14.13.M66; RXN-19438)
   enzyme: histamine N-monooxygenase [Acinetobacter baumannii], encoded by basC (A0A0D5YG30)
   enzyme: histamine N-monooxygenase [Pseudomonas entomophila], encoded by pmsF (Q1IAL1); cofactors: FAD
   enzyme: histamine N-monooxygenase [Vibrio anguillarum serovar O1], encoded by angU (Q6W4T1)
8. N-hydroxyhistamine + a 2,3-dihydroxybenzoylmethyloxazolinyl-[L-threonyl-carrier protein] => pre-acinetobactin + a peptidyl-carrier protein (RXN-19489)
   enzyme: pre-acinetobactin synthase [Acinetobacter baumannii], encoded by basB (A0A0D5YGN3)
   follows step 6
9. pre-acinetobactin => acinetobactin (RXN-19471; spontaneous)

Genes (13): vibE, basE, angE, vabE, dhbF, pmsD, basA, syrB1, basD, basC, pmsF, angU, basB
